REX4 (SGD:S000005440)
Organism: Saccharomyces cerevisiae S288C
Type: Gene Ontology causal activity model

Annotated activities:
- REX4 has 3'-5' exonuclease activity [sequence similarity: PMID 9396823]
- REX4 acts in rRNA processing [genetic interaction: PMID 12364601]
- REX4 acts in ribosomal large subunit assembly [genetic interaction: PMID 12364601]
Other statements:
- REX4 (located in nucleolus) [high throughput direct assay: PMID 14562095]
- REX4 (located in nucleus) [high throughput direct assay: PMID 14562095]